FGD2: pathway-derived functional interactions
Reactome functional interaction network. Organism: Homo sapiens.

FGD2 acts on [catalysis] CDC42, RAC1, RHOA, RHOB, RHOC.
FGD2 is acted on by [expression control] SRF.